FABP5: innate immunity interactions
Curated in InnateDB. Organism: Homo sapiens.

- DLX3 interacts with FABP5 (physical association; FABP5 dna). chromatin immunoprecipitation assay, epidermal cell, foreskin keratinocyte cell line, PMID 28186503
- EZH2 interacts with FABP5 (physical association). anti bait coimmunoprecipitation, epithelial cell, prostate gland, PMID 24457600; affinity chromatography technology, PMID 24457600